chelex
Mus musculus, Comparative Toxicogenomics Database, MeSH C006960

Interactions in context:
- chelex inhibits the reaction [[Air Pollutants, Occupational results in increased abundance of Particulate Matter] which results in increased expression of BECN1 protein] (PMID 27208422)
- chelex inhibits the reaction [Particulate Matter results in increased expression of BECN1 protein] (PMID 27208422)
- [chelex results in decreased abundance of Metals] inhibits the reaction [Particulate Matter results in decreased expression of CAT mRNA] (PMID 26735168)
- [chelex results in decreased abundance of Metals] inhibits the reaction [Particulate Matter results in decreased expression of GPX3 mRNA] (PMID 26735168)
- [chelex results in decreased abundance of Metals] inhibits the reaction [Particulate Matter results in increased secretion of IL6 protein] (PMID 26735168)
- [chelex results in decreased abundance of Metals] inhibits the reaction [Particulate Matter results in decreased expression of NFE2L2 mRNA] (PMID 26735168)
- chelex inhibits the reaction [[Air Pollutants, Occupational results in increased abundance of Particulate Matter] which results in decreased expression of SFTPB protein] (PMID 27208422)
- chelex inhibits the reaction [Particulate Matter results in decreased expression of SFTPB protein] (PMID 27208422)
- chelex inhibits the reaction [Particulate Matter results in decreased expression of SFTPC protein] (PMID 27208422)
- [chelex results in decreased abundance of Metals] inhibits the reaction [Particulate Matter results in increased secretion of TNF protein] (PMID 26735168)

Effects on cell and tissue processes:
- chelex inhibits the reaction [[Air Pollutants, Occupational results in increased abundance of Particulate Matter] which results in increased autophagy], in Lung, Epithelial Cells, Cell Line (PMID 27208422)
- chelex inhibits the reaction [[[Air Pollutants, Occupational results in increased abundance of Particulate Matter] which results in increased autophagy] which results in increased expression of BECN1 protein], in Lung, Epithelial Cells, Cell Line (PMID 27208422)
- chelex inhibits the reaction [[[Air Pollutants, Occupational results in increased abundance of Particulate Matter] which results in increased autophagy] which results in increased protein lipidation], in Lung, Epithelial Cells, Cell Line (PMID 27208422)
- chelex inhibits the reaction [Particulate Matter results in increased autophagy], in Lung, Epithelial Cells, Cell Line (PMID 27208422)
- chelex inhibits the reaction [[Particulate Matter results in increased autophagy] which results in increased expression of BECN1 protein], in Lung, Epithelial Cells, Cell Line (PMID 27208422)
- [chelex results in decreased abundance of Metals] inhibits the reaction [Particulate Matter results in increased glutathione metabolic process], in Lung (PMID 26735168)
- [chelex results in decreased abundance of Metals] inhibits the reaction [[Particulate Matter results in increased glutathione metabolic process] which results in decreased abundance of Glutathione], in Lung (PMID 26735168)
- [chelex results in decreased abundance of Metals] inhibits the reaction [Particulate Matter results in increased lipid oxidation], in Lung (PMID 26735168)
- [chelex results in decreased abundance of Metals] inhibits the reaction [[Particulate Matter results in increased lipid oxidation] which results in increased abundance of Malondialdehyde], in Lung (PMID 26735168)
- [chelex results in decreased abundance of Metals] inhibits the reaction [Particulate Matter results in increased positive regulation of neutrophil extravasation], in Lung (PMID 26735168)
- [chelex results in decreased abundance of Metals] inhibits the reaction [Particulate Matter results in increased positive regulation of reactive oxygen species biosynthetic process], in Lung (PMID 26735168)
- [chelex results in decreased abundance of Metals] inhibits the reaction [Particulate Matter results in increased protein oxidation], in Lung (PMID 26735168)
- chelex inhibits the reaction [[[Air Pollutants, Occupational results in increased abundance of Particulate Matter] which affects reactive oxygen species metabolic process] which results in increased abundance of Reactive Oxygen Species], in Lung, Epithelial Cells, Cell Line, Intracellular Space (PMID 27208422)
- chelex inhibits the reaction [[Particulate Matter affects reactive oxygen species metabolic process] which results in increased abundance of Reactive Oxygen Species], in Lung, Epithelial Cells, Cell Line, Intracellular Space (PMID 27208422)
